OptFlux repository model iCyh755: Glutathione metabolism
Organism: an organism that the file does not name
8 reactions and 9 genes.
The model file names no subsystems; reactions are grouped by the subsystem or pathway that their identifiers have in BiGG, VMH, KEGG or MetaCyc, so a group may be only a fragment of its pathway.

1. Isocitrate:NADP+ oxidoreductase (decarboxylating), EC 1.1.1.42
   NADP + Isocitrate ⇌ 2-Oxoglutarate + CO2 + NADPH  (cytosol)
   Genes: Cyan8802_4014

2. 5-Oxoproline amidohydrolase (ATP-hydrolysing), EC 3.5.2.9
   2 H2O + ATP + 5-Oxoproline → L-Glutamate + H+ + ADP + Phosphate  (cytosol)
   Genes: Cyan8802_1263 or Cyan8802_1953

3. L-Glutamate:L-cysteine gamma-ligase (ADP-forming), EC 6.3.2.2
   L-Glutamate + ATP + L-Cysteine → H+ + ADP + Phosphate + gamma-Glutamylcysteine  (cytosol)
   Genes: Cyan8802_2267

4. gamma-L-Glutamyl-L-cysteine:glycine ligase (ADP-forming), EC 6.3.2.3
   ATP + Glycine + gamma-Glutamylcysteine → H+ + ADP + Phosphate + GSH  (cytosol)
   Genes: Cyan8802_4048

5. glutathione:NADP+ oxidoreductase, EC 1.8.1.7
   NADP + 2 GSH ⇌ H+ + NADPH + Oxidized glutathione  (cytosol)
   Genes: Cyan8802_0414

6. Glutathione:hydrogen-peroxide oxidoreductase, EC 1.11.1.9
   H2O2 + 2 GSH ⇌ 2 H2O + Oxidized glutathione  (cytosol)
   Genes: Cyan8802_3973

7. membrane alanyl aminopeptidase, EC 3.4.11.2
   H2O + Cys-Gly ⇌ L-Cysteine + Glycine  (cytosol)
   Genes: Cyan8802_0973

8. S-adenosylmethioninamine:cadaverine 3-aminopropyltransferase, EC 2.5.1.16
   Cadaverine + S-Adenosylmethioninamine → H+ + 5-Methylthioadenosine + Aminopropylcadaverine  (cytosol)
   Genes: Cyan8802_2046